# FRK
Organism: Homo sapiens
Modification: phosphorylation
Protein name: Tyrosine-protein kinase FRK

Substrates and sites (the sources may list a subunit or partner of the modifying enzyme):
BRCA1: Tyr1552 [PhosphoSite, REACH, SIGNOR, Sparser; PMID 29156836]
PTEN: Tyr336 [PhosphoSite, REACH, SIGNOR, Sparser, dbPTM; PMID 19345329, 19652529, 22536248, 22730341, 23431463, 24830552, 26339505, 29100343, 32931887]
YAP1: Tyr391 [SIGNOR; PMID 35723276]; Tyr407 [SIGNOR; PMID 35723276]; Tyr444 [SIGNOR; PMID 35723276]